# HTR1A-GPR26 complex

Organism: Homo sapiens
Source: CORUM
Cell line: HEK-293 cells
Purification: coimmunoprecipitation
Reference: PMID 11854302

Subunits (2):
- GPR26 (G protein-coupled receptor 26): G-protein coupled receptor 26
- HTR1A (5-hydroxytryptamine receptor 1A): 5-hydroxytryptamine receptor 1A

Functions: G protein-coupled receptor signaling pathway; serotonin receptor signaling pathway
